Data on one enzyme class from the literature (BRENDA)
Reaction: sn-glycerol 3-phosphate + NADP+ = D-glyceraldehyde 3-phosphate + NADPH + H+

Natural substrates and products:
- sn-glycerol 3-phosphate + NAD+ -> D-glyceraldehyde 3-phosphate + NADH + H+; Escherichia coli [Rho 2018]
- sn-glycerol 3-phosphate + NADP+ -> D-glyceraldehyde 3-phosphate + NADPH + H+; Escherichia coli [Rho 2018]
- sn-glycerol 3-phosphate + NADP+ <=> D-glyceraldehyde 3-phosphate + NADPH + H+ (involved in a shortened pentose phosphate pathway of the utilization of glucose in muscle tissue); Rattus sp. [Glushankov 1976]

Substrates and products:
- no enzymic activity with dihydroxyacetone, glycerol, glycerol-2-phosphate, D-glyceraldehyde-3-phosphate, DL-glyceraldehyde, D-erythrose-4-phosphate, D-fructose-4-phosphate; Archaeoglobus fulgidus [Sakasegawa 2004]
- D-glyceraldehyde 3-phosphate + NADPH <=> L-alpha-glycerol 3-phosphate + NADP+; Archaeoglobus fulgidus [Sakasegawa 2004]
- L-alpha-glycerol 3-phosphate + NADP+ <=> D-glyceraldehyde 3-phosphate + NADPH; Archaeoglobus fulgidus [Sakasegawa 2004]

Cofactors:
- NAD+; Escherichia coli [Rho 2018]
- NADP+; Rattus sp., Archaeoglobus fulgidus, Escherichia coli [Glushankov 1976, Sakasegawa 2004, Rho 2018]
- NADPH; Archaeoglobus fulgidus [Sakasegawa 2004]

Inhibitors (-):
- D-glyceraldehyde 3-phosphate; Archaeoglobus fulgidus [Sakasegawa 2004]
- L-alpha-glycerol 3-phosphate; Archaeoglobus fulgidus [Sakasegawa 2004]
- NADP+; Archaeoglobus fulgidus [Sakasegawa 2004]
- NADPH; Archaeoglobus fulgidus [Sakasegawa 2004]

Ki:
- KI-value for NADPH is below 0.005 mM; Archaeoglobus fulgidus [Sakasegawa 2004]
- 0.005 mM for NADP+ (pH 6.6, 70°C); Archaeoglobus fulgidus [Sakasegawa 2004]
- 0.1 mM for D-glyceraldehyde 3-phosphate (pH 6.6, 70°C); Archaeoglobus fulgidus [Sakasegawa 2004]
- 17 mM for L-alpha-glycerol 3-phosphate (pH 6.6, 70°C); Archaeoglobus fulgidus [Sakasegawa 2004]

KM:
- 0.04 mM for NADPH (pH 6.6, 70°C); Archaeoglobus fulgidus [Sakasegawa 2004]
- 0.1 mM for L-alpha-glycerol 3-phosphate (pH 6.6, 70°C); Archaeoglobus fulgidus [Sakasegawa 2004]
- 0.8 mM for NADP+ (pH 6.6, 70°C); Archaeoglobus fulgidus [Sakasegawa 2004]
- 1 mM for D-glyceraldehyde 3-phosphate (pH 6.6, 70°C); Archaeoglobus fulgidus [Sakasegawa 2004]

Specific activity:
- 4 µmol/min/mg (pH 6.6, 70°C, substrate L-alpha-glycerol 3-phosphate); Archaeoglobus fulgidus [Sakasegawa 2004]
- 44 µmol/min/mg (pH 6.6, 70°C, substrate D-glyceraldehyde 3-phosphate); Archaeoglobus fulgidus [Sakasegawa 2004]

Source tissue:
- heart (myocardium, intermediate activity); Rattus sp. [Glushankov 1976]
- liver (low activity); Rattus sp. [Glushankov 1976]
- skeletal muscle (highest activity); Rattus sp. [Glushankov 1976]

Subunits:
- dimer (crystallization data); Archaeoglobus fulgidus [Sakasegawa 2004]

pH optimum:
- 5 (or below, reduction reaction); Archaeoglobus fulgidus [Sakasegawa 2004]
- 9; Escherichia coli [Rho 2018]
- 9.5 (or above, oxidation reaction); Archaeoglobus fulgidus [Sakasegawa 2004]

Temperature optimum:
- 70 °C; Archaeoglobus fulgidus [Sakasegawa 2004]

pI:
- 5 (deduced from gene sequence); Archaeoglobus fulgidus [Sakasegawa 2004]

Thermal stability:
- 85 °C (30 min, in presence of 200 mM potassium phosphate or 100 mM NaCl or 50 mM ammonium sulfate, completely stable); Archaeoglobus fulgidus [Sakasegawa 2004]

Cloning:
- expressed in Escherichia coli Tuner cells; Escherichia coli [Rho 2018]

Enzyme: EC 1.1.1.177: glycerol-3-phosphate 1-dehydrogenase (NADP+).
Class: Oxidoreductases > Acting on the CH-OH group of donors > With NAD+ or NADP+ as acceptor
Synonyms: G3PDH, glycerin-3-phosphate dehydrogenase, glycerol phosphate (nicotinamide adenine dinucleotide phosphate) dehydrogenase, GpsA, L-glycerol 3-phosphate:NADP oxidoreductase, NAD(P)+-dependent glycerol-3-phosphate dehydrogenase, NADPH-dependent glycerin-3-phosphate dehydrogenase
BRENDA pathways: lipid metabolism
Protein:
- Rattus sp., Escherichia coli [Glushankov 1976, Rho 2018]
- recombinant enzyme; Archaeoglobus fulgidus [Sakasegawa 2004]
Names used:
- G3PDH; Escherichia coli [Rho 2018]
- GpsA; Escherichia coli [Rho 2018]
- NAD(P)+-dependent glycerol-3-phosphate dehydrogenase; Escherichia coli [Rho 2018]

References:
[Glushankov 1976] Glushankov, E.P.; Epifanova, Y.E.; Kolotilova, A.I. Pentose phosphate pathway of carbohydrate metabolism and NADP-dependent glycerin-3-phosphate dehydrogenase activity in some tissues of white rats (1976), Biokhimiya, 41, 1788-1790.
[Sakasegawa 2004] Sakasegawa, S.I.; Hagemeier, C.H.; Thauer, R.K.; Essen, L.O.; Shima, S. Structural and functional analysis of the gpsA gene product of Archaeoglobus fulgidus: A glycerol-3-phosphate dehydrogenase with an unusual NADP+ preference (2004), Protein Sci., 13, 3161-3171.
[Rho 2018] Rho, H.; Choi, K. Cofactor regeneration using permeabilized Escherichia coli expressing NAD(P)+-dependent glycerol-3-phosphate dehydrogenase (2018), J. Microbiol. Biotechnol., 28, 1346-1351 .